Curated chemical-gene interactions, Comparative Toxicogenomics Database
Organism: Homo sapiens

The compound results in decreased expression of mRNA:
- ACAT1, ACTA2, COL1A1, CPT1A, CPT1B (PMID 38936533)
- TOP2A, TOP2B (PMID 28716507)

The compound results in increased expression of protein:
- CYP1A1, CYP1A2 (PMID 21262253)
- RARB, RXRA (PMID 38936533)
- CYP3A4 (PMID 18805405)
- MAP1LC3B (PMID 28600121)

The compound results in decreased expression of protein:
- ACTA2, COL1A1, CPT1A (PMID 38936533)
- SQSTM1 (PMID 28600121)

The compound results in increased activity of protein:
- CASP3, CASP7, CASP9 (PMID 26564229)
- NR1I2 (PMID 18805405)

The compound results in increased cleavage of protein:
- CASP3 (PMID 28600121)
- PARP1 (PMID 26564229)

The compound results in increased expression of mRNA:
- CYP1A1, CYP1A2 (PMID 21262253)

The compound results in decreased phosphorylation of protein:
- JAK2 (PMID 38936533)
- STAT3 (PMID 28578322)

The compound results in decreased activity of protein:
- PTPN1 (PMID 29031618)

The compound affects the localization of protein:
- RELA (PMID 28600121)

Interactions in context:
- the compound inhibits the reaction [ABCB11 protein results in increased transport of Taurodeoxycholic Acid] (PMID 35101544)
- the compound binds to and results in decreased activity of ACHE protein (PMID 20350537)
- CPT1A protein inhibits the reaction [the compound results in decreased expression of ACTA2 mRNA] (PMID 38936533)
- CPT1A protein inhibits the reaction [the compound results in decreased expression of ACTA2 protein] (PMID 38936533)
- the compound promotes the reaction [beta-Naphthoflavone results in increased expression of AHR mRNA] (PMID 21262253)
- the compound binds to and results in decreased activity of BCHE protein (PMID 20350537)
- benzyloxycarbonyl-valyl-alanyl-aspartic acid analog inhibits the reaction [the compound results in increased cleavage of CASP3 protein] (PMID 28600121)
- the compound inhibits the reaction [Dinoprostone results in decreased expression of CDH1 protein] (PMID 30208247)
- CPT1A protein inhibits the reaction [the compound results in decreased expression of COL1A1 mRNA] (PMID 38936533)
- CPT1A protein inhibits the reaction [the compound results in decreased expression of COL1A1 protein] (PMID 38936533)
- the compound inhibits the reaction [Dinoprostone results in increased expression of CTNNB1 protein] (PMID 30208247)
- the compound promotes the reaction [Benzo(a)pyrene results in increased expression of CYP1A1 mRNA] (PMID 21262253)
- the compound promotes the reaction [Benzo(a)pyrene results in increased expression of CYP1A1 protein] (PMID 21262253)
- Dactinomycin inhibits the reaction [the compound results in increased expression of CYP1A1 mRNA] (PMID 21262253)
- Resveratrol inhibits the reaction [the compound results in increased expression of CYP1A1 mRNA] (PMID 21262253)
- the compound promotes the reaction [Benzo(a)pyrene results in increased expression of CYP1A2 mRNA] (PMID 21262253)
- the compound promotes the reaction [Benzo(a)pyrene results in increased expression of CYP1A2 protein] (PMID 21262253)
- Dactinomycin inhibits the reaction [the compound results in increased expression of CYP1A2 mRNA] (PMID 21262253)
- Resveratrol inhibits the reaction [the compound results in increased expression of CYP1A2 mRNA] (PMID 21262253)
- the compound inhibits the reaction [Dinoprostone results in increased expression of EGFR protein modified form] (PMID 30208247)
- the compound inhibits the reaction [Dinoprostone results in decreased expression of GSK3B protein] (PMID 30208247)
- Acetylcysteine inhibits the reaction [the compound results in increased expression of MAP1LC3B protein] (PMID 28600121)
- benzyloxycarbonyl-valyl-alanyl-aspartic acid analog promotes the reaction [the compound results in increased expression of MAP1LC3B protein] (PMID 28600121)
- the compound promotes the reaction [Chloroquine results in increased expression of MAP1LC3B protein] (PMID 28600121)
- 4-(4-fluorophenyl)-2-(4-hydroxyphenyl)-5-(4-pyridyl)imidazole inhibits the reaction [the compound results in increased degradation of and results in increased phosphorylation of NFKBIA protein] (PMID 28600121)
- Acetylcysteine inhibits the reaction [the compound results in increased degradation of and results in increased phosphorylation of NFKBIA protein] (PMID 28600121)
- the compound results in increased degradation of and results in increased phosphorylation of NFKBIA protein (PMID 28600121)
- the compound inhibits the reaction [Dinoprostone results in increased expression of PTGER2 protein] (PMID 30208247)
- the compound inhibits the reaction [Dinoprostone results in increased expression of PTGER4 protein] (PMID 30208247)
- 4-(4-fluorophenyl)-2-(4-hydroxyphenyl)-5-(4-pyridyl)imidazole inhibits the reaction [the compound affects the localization of RELA protein] (PMID 28600121)
- Acetylcysteine inhibits the reaction [the compound affects the localization of RELA protein] (PMID 28600121)
- the compound inhibits the reaction [TNF protein affects the localization of RELA protein] (PMID 26564229)
- Chloroquine inhibits the reaction [the compound results in decreased expression of SQSTM1 protein] (PMID 28600121)
- the compound results in decreased phosphorylation of and affects the localization of STAT3 protein (PMID 38936533)
- the compound results in decreased expression of and results in decreased activity of TOP2A protein (PMID 28716507)

Effects on cell and tissue processes:
- CPT1A protein inhibits the reaction [[the compound affects acetyl-CoA metabolic process] which results in decreased abundance of Acetyl Coenzyme A], in Hepatic Stellate Cells, Cell Line (PMID 38936533)
- the compound affects acetyl-CoA metabolic process, in Hepatic Stellate Cells, Cell Line (PMID 38936533)
- [the compound affects acetyl-CoA metabolic process] which results in decreased abundance of Acetyl Coenzyme A, in Hepatic Stellate Cells, Cell Line (PMID 38936533)
- 3-methyladenine promotes the reaction [the compound affects apoptotic process], in Colon, Cell Line, Tumor (PMID 28600121)
- the compound affects apoptotic process, in Colon, Cell Line, Tumor (PMID 28600121)
- the compound results in increased apoptotic process, in Blood, Cell Line, Tumor (PMID 26564229)
- CPT1A protein inhibits the reaction [[the compound affects ATP metabolic process] which results in decreased abundance of Adenosine Triphosphate], in Hepatic Stellate Cells, Cell Line (PMID 38936533)
- the compound affects ATP metabolic process, in Hepatic Stellate Cells, Cell Line (PMID 38936533)
- [the compound affects ATP metabolic process] which results in decreased abundance of Adenosine Triphosphate, in Hepatic Stellate Cells, Cell Line (PMID 38936533)
- the compound results in decreased cell adhesion, in Blood, Cell Line, Tumor (PMID 26564229)
- 3-methyladenine inhibits the reaction [the compound results in increased cell death], in Colon, Cell Line, Tumor (PMID 28600121)
- Acetylcysteine inhibits the reaction [the compound results in increased cell death], in Colon, Cell Line, Tumor (PMID 28600121)
- benzyloxycarbonyl-valyl-alanyl-aspartic acid analog affects the reaction [the compound results in increased cell death], in Colon, Cell Line, Tumor (PMID 28600121)
- Chloroquine inhibits the reaction [the compound results in increased cell death], in Colon, Cell Line, Tumor (PMID 28600121)
- the compound results in increased cell death, in Blood, Cell Line, Tumor (PMID 26564229)
- the compound results in increased cell death, in Colon, Cell Line, Tumor (PMID 28600121)
- the compound results in decreased cell migration, in Trophoblasts, Cell Line, Transformed (PMID 28578322)
- the compound results in decreased cell migration, in Placenta, Cell Line, Tumor (PMID 28578322)
- CPT1A protein inhibits the reaction [the compound results in decreased cell population proliferation], in Hepatic Stellate Cells, Cell Line (PMID 38936533)
- the compound results in decreased cell population proliferation, in Prostate, Cell Line, Tumor (PMID 28716507)
- the compound results in decreased cell population proliferation, in HeLa Cells (PMID 28716507)
- the compound results in decreased cell population proliferation, in Hep G2 Cells (PMID 28716507)
- the compound results in decreased cell population proliferation, in HCT116 Cells (PMID 28716507)
- the compound results in decreased cell population proliferation, in Colon, Cell Line, Tumor (PMID 28716507)
- the compound results in decreased cell population proliferation, in A549 Cells (PMID 28716507)
- the compound results in decreased cell population proliferation, in MCF-7 Cells (PMID 28716507)
- the compound results in decreased cell population proliferation, in Bone Marrow, Cell Line, Tumor (PMID 28716507)
- the compound results in decreased cell population proliferation, in Stomach, Cell Line, Tumor (PMID 28716507)
- the compound results in decreased cell population proliferation, in Hepatic Stellate Cells, Cell Line (PMID 38936533)
- the compound results in decreased cellular metabolic process, in Hepatic Stellate Cells, Cell Line (PMID 38936533)
- the compound results in increased cellular response to DNA damage stimulus, in Blood, Cell Line, Tumor (PMID 26564229)
- CPT1A protein inhibits the reaction [the compound results in increased lipid droplet formation], in Hepatic Stellate Cells, Cell Line (PMID 38936533)
- the compound results in increased lipid droplet formation, in Hepatic Stellate Cells, Cell Line (PMID 38936533)
- the compound results in increased negative regulation of cell population proliferation, in Hepatocytes, Cell Line, Tumor (PMID 30208247)
- the compound results in increased negative regulation of mitotic cell cycle, in Blood, Cell Line, Tumor (PMID 26564229)
- the compound results in increased positive regulation of apoptotic process, in Hepatocytes, Cell Line, Tumor (PMID 30208247)
- the compound inhibits the reaction [Dinoprostone results in increased positive regulation of cell migration], in Hepatocytes, Cell Line, Tumor (PMID 30208247)
- the compound inhibits the reaction [Dinoprostone results in increased positive regulation of phosphatidylinositol 3-kinase activity], in Hepatocytes, Cell Line, Tumor (PMID 30208247)
- the compound inhibits the reaction [Dinoprostone results in increased positive regulation of protein kinase B signaling], in Hepatocytes, Cell Line, Tumor (PMID 30208247)
- the compound affects protein import into nucleus, in Hepatic Stellate Cells, Cell Line (PMID 38936533)
- [the compound affects protein import into nucleus] which results in decreased import of STAT3 protein, in Hepatic Stellate Cells, Cell Line (PMID 38936533)
- Acetylcysteine inhibits the reaction [the compound results in increased reactive oxygen species biosynthetic process], in Colon, Cell Line, Tumor (PMID 28600121)
- the compound results in increased reactive oxygen species biosynthetic process, in Blood, Cell Line, Tumor (PMID 26564229)
- the compound results in increased reactive oxygen species biosynthetic process, in Colon, Cell Line, Tumor (PMID 28600121)
- the compound results in increased reactive oxygen species biosynthetic process, in HCT116 Cells (PMID 28600121)
- TP53 protein affects the reaction [the compound results in increased reactive oxygen species biosynthetic process], in HCT116 Cells (PMID 28600121)
- the compound affects regulation of mitochondrial membrane potential, in Blood, Cell Line, Tumor (PMID 26564229)
- the compound affects triglyceride metabolic process, in Hepatic Stellate Cells, Cell Line (PMID 38936533)
- [the compound affects triglyceride metabolic process] which results in increased abundance of Triglycerides, in Hepatic Stellate Cells, Cell Line (PMID 38936533)
- the compound results in decreased wound healing, spreading of cells, in Hepatic Stellate Cells, Cell Line (PMID 38936533)

Compound: cryptotanshinone (MeSH C037886)
